CDC42: pathway-derived functional interactions
Reactome functional interaction network. Organism: Homo sapiens.

- CDC42 acts on [activation, catalysis, same complex, shared input] MAPK11, MAPK14.
- CDC42 acts on [activation, same complex, shared input] CDC42BPA, IQGAP3, MAP3K11, PARD6A, PLD1, PRKCZ.
- CDC42 acts on [activation] BCAR1, CDK4, CSNK1A1, DIAPH3, LIMK2, MAP2K3, MAP3K1, MAP3K9, MAPK10, MAPK8, MAPK9, MTOR, NFATC2, RPS6KB1, TIAM1.
- CDC42 acts on [catalysis, same complex, shared input] ARPC4, ARPC5, MAPK12, RPS27A, UBA52, UBB, UBC.
- CDC42 acts on [catalysis] MAPK13.
- CDC42 acts on and is acted on by [activation, catalysis, same complex, shared input] PAK1, WASL.
- CDC42 acts on and is acted on by [activation, catalysis] VAV2.
- CDC42 acts on and is acted on by [activation, same complex, shared input] ARHGEF6, PAK2, PAK3, PAK5, PAK6.
- CDC42 acts on and is acted on by [activation] MUSK, PAK4, PIK3CA, PIK3R1.
- CDC42 inhibits (-) [inhibition, same complex, same reaction] CALM3.
- CDC42 inhibits (-) [inhibition] CDH1, EXOC7, MEN1, RASGRF1, SEPTIN2.
- CDC42 inhibits and is inhibited by (-) [inhibition, same complex, shared input] CTNNA1, CTNNB1.
- CDC42 inhibits and is inhibited by (-) [inhibition] CTNND1.
- CDC42 is acted on by [activation, catalysis, same complex, shared input] DCC, FYN, ITSN1, NCK1, NCK2, NTN1.
- CDC42 is acted on by [activation, catalysis] ARHGAP1, ARHGEF9, DNMBP, FGD1, GRAP2, LAT, LCP2, MCF2, MCF2L, SPATA13, VAV1, VAV3.
- CDC42 is acted on by [activation, same complex, same reaction, shared input] DOCK11, IQGAP1, PAFAH1B1.
- CDC42 is acted on by [activation, same complex, shared input] ARHGEF7, DOCK6, DOCK9, GNB1, GNG2, KDR, VEGFA.
- CDC42 is acted on by [activation, same reaction] YES1.
- CDC42 is acted on by [activation] AGRN, APC, ARHGAP17, ARHGEF25, BCAR3, BDNF, CXCL12, CXCR4, DAG1, DMD, DOCK10, DOCK7, EFNB2, EFNB3, EPHB2, FARP2, GIT1, GNAI1, GNAI2, GNAI3, GNAO1, GNAZ, HGF, ITGB1, ITSN2, JAK2, LAMA3, LAMA5, LAMC1, LAMC2, MET, NGEF, NTRK2, PLCG1, RACGAP1, RALBP1, RAP1A, RAP1B, ROCK1, ROCK2, S1PR4.
- CDC42 is acted on by [catalysis, same complex, same reaction, shared input] SRC.
- CDC42 is acted on by [catalysis, same complex, shared input] DOCK1, GRB2, PTK2, TRIO.
- CDC42 is acted on by [catalysis] ARAP1, ARHGAP20, ARHGAP22, ARHGAP39, ARHGAP40, ARHGAP45, ARHGEF15, ARHGEF4, CD28, CD80, CD86, FAM13B, FGD2, FGD3, FGD4, LCK, MAP2K6, PLEKHG1, PLEKHG3, PLEKHG4, PLEKHG4B, PREX1, ROBO1, SLIT2, SRGAP1, SRGAP2, SRGAP3.
- CDC42 is acted on by [expression control] EP300.
- CDC42 is functionally linked, without direction, to [activation, inhibition] EFNB1.
- CDC42 is functionally linked, without direction, to [same complex, same reaction, shared input] AHCTF1, AURKB, B9D2, BIRC5, BUB1, BUB1B, BUB3, CDC20, CDCA8, CENPA, CENPC, CENPE, CENPF, CENPH, CENPI, CENPK, CENPL, CENPM, CENPN, CENPO, CENPP, CENPQ, CENPS, CENPT, CENPU, CKAP5, CLASP1, CLASP2, CLIP1, DSN1, DYNC1H1, DYNC1I1, DYNC1I2, DYNC1LI1, DYNC1LI2, DYNLL1, DYNLL2, ERCC6L, INCENP, ITGB3BP, KIF18A, KIF2A, KIF2B, KIF2C, KNL1, KNTC1, MAD1L1, MAD2L1, MAPRE1, MIS12, NDC80, NDE1, NDEL1, NSL1, NUDC, NUF2, NUP107, NUP133, NUP160, NUP37, NUP43, NUP85, NUP98, PLK1, PMF1, PPP1CC, RANBP2, RANGAP1, RCC2, RPS27, SEC13, SEH1L, SGO1, SGO2, SKA1, SKA2, SPC24, SPC25, SPDL1, TAOK1, XPO1, ZW10, ZWILCH, ZWINT.
- CDC42 is functionally linked, without direction, to [same complex, shared input] ABL1, ACTB, ACTG1, ACTR2, ACTR3, AREG, ARHGDIB, ARHGDIG, ARPC1A, ARPC1B, ARPC2, ARPC3, BAIAP2, BNIP2, BOC, BTC, CAV1, CBL, CDC42BPB, CDC42EP1, CDC42EP2, CDC42EP3, CDC42EP4, CDC42EP5, CDH15, CDON, CTNNA2, DIAPH2, EGF, EGFR, ENAH, EPGN, EPS8, EREG, F2RL2, FMNL1, FMNL2, FMNL3, FNBP1, FNBP1L, HBEGF, IQGAP2, KIF5A, KLC1, KLC2, KTN1, NCKIPSD, PRKCE, SH3GL2, SH3KBP1, SPAG9, TGFA, TNK2, WAS, WIPF1, WIPF2, WIPF3.
- CDC42 is functionally linked, without direction, to [same reaction, shared input] RAC1.
- CDC42 is inhibited by (-) [inhibition, same complex, shared input] ARHGDIA, CDH2.
- CDC42 is inhibited by (-) [inhibition] EPHB3, JUP, NF2, NME1.